DAPK1 (Homo sapiens): relations recorded in PhosphoSitePlus

DAPK1 controls phosphorylation of BECN1 [PMID 19180116, 19395874, 26994142]; CAMKK2 [PMID 15209507, 18691976, 20071362, 20097925, 21712546, 22617229 and 11 more]; GRIN2B [PMID 11306676, 19086921, 19453375, 20353941, 21423658, 21768120 and 7 more]; HSF1 [PMID 11447121, 15760475, 22496356, 23587601, 24746225, 25380824 and 7 more]; MCM3 [PMID 18283219, 18452278, 18669648, 19276368, 19690332, 20071362 and 12 more]; MYL12B [PMID 10233893, 10579722, 11278951, 11384979, 11781833, 12185584 and 74 more]; MYL9 [PMID 3036866, 3839510, 10092231, 10514500, 10704379, 11146558 and 72 more]; PELI1 [PMID 33052227]; PIN1 [PMID 21497122, 23090969, 25849135, 26387736]; RIGI [PMID 20071582, 20406818, 21068236, 22114345, 22424773, 23264040 and 9 more]; RPL13A [PMID 18995835, 22771119, 23071094, 23312004]; TP53 [PMID 8327466, 10202145, 10570149, 10606744, 10656795, 10673500 and 122 more]; TPM1 [PMID 17895359, 19764811, 20068231, 20833797, 22617229, 22673903 and 4 more].
DAPK1 has its phosphorylation controlled by MAPK1 [PMID 15616583, 26769850]; MAPK3 [PMID 15616583, 26769850]; RPS6KA1 [PMID 16213824, 21406692, 21983960, 24719451, 27251275, 31116076]; RPS6KA3 [PMID 16213824, 21406692, 21983960, 24719451, 27251275, 31116076]; SRC [PMID 17803936].